Relations of Homo sapiens VARS2 in Comparative Toxicogenomics Database, through Pathway Commons
This database curates links between chemicals and genes. Its gene-to-gene pairs are inferred by rule, often only because both genes are linked to the same chemical, so the cited papers may not show a direct effect.

VARS2 has its expression controlled by INS [PMID 28628672].
VARS2 is affected by 17beta-estradiol [PMID 19167446]; 3-isobutyl-1-methyl-7H-xanthine [PMID 28628672]; 4,4'-sulfonyldiphenol [PMID 31945527]; Arsenic [PMID 25304211]; Enterolactone [PMID 19167446]; FR900359 [PMID 37730182]; Selenium [PMID 19244175]; Vitamin E [PMID 19244175]; aristolochic acid A [PMID 33212167]; benzo[a]pyrene [PMID 27901495]; bisphenol F [PMID 28628672]; copper(II) sulfate [PMID 19549813]; coumestrol [PMID 19167446]; cyclosporin A [PMID 20106945]; dexamethasone [PMID 28628672]; indometacin [PMID 28628672]; lipopolysaccharide [PMID 31059760]; menadione [PMID 20044591]; paracetamol [PMID 21420995, 25704631, 31059760]; valproic acid [PMID 25979313, 29154799].